Reaction: Beta alanyl beta alanine (MNXM1092592) [side 1] = Beta alanyl beta alanine (MNXM1092592) [side 2]
Mass and charge balanced. Transport between compartments.
Compounds:
- Beta alanyl beta alanine (MNXM1092592; biggM:balabala)

The same reaction in each source database:
- BiGG: Beta alanyl beta alanine [periplasm] = Beta alanyl beta alanine [extracellular]
- BiGG: Beta alanyl beta alanine [model boundary] = Beta alanyl beta alanine [extracellular]

Names: Beta alanyl beta alanine transport via diffusion extracellular to periplasm; Beta alanyl beta alanine exchange

Source identifiers: BiGG BALABALAtex, BiGG EX_balabala_e
MetaNetX MNXR154845
